Organism: Desulfotalea psychrophila (strain LSv54 / DSM 12343)

Sub-pathway: (R)-pantoate from 3-methyl-2-oxobutanoate
Step 1 of 2: 3-methyl-2-oxobutanoate hydroxymethyltransferase, gene panB (DP2907), UniProt Q6AJ44, EC 2.1.2.11
  (6R)-5,10-methylene-5,6,7,8-tetrahydrofolate + 3-methyl-2-oxobutanoate + H2O = 2-dehydropantoate + (6S)-5,6,7,8-tetrahydrofolate [RHEA:11824]
  Cofactors: Mg(2+)
  Location: Cytoplasm
  Function: Catalyzes the reversible reaction in which hydroxymethyl group from 5,10-methylenetetrahydrofolate is transferred onto alpha-ketoisovalerate to form ketopantoate.
  Evidence for the pathway: by sequence model

Sub-pathway: beta-alanine from L-aspartate
Step 1 of 1: Aspartate 1-decarboxylase, gene panD (DP1942), UniProt Q6ALV4, EC 4.1.1.11
  L-aspartate + H(+) = beta-alanine + CO2 [RHEA:19497]
  Cofactors: pyruvate
  Location: Cytoplasm
  Evidence for the pathway: by sequence model

Sub-pathway: (R)-pantothenate from (R)-pantoate and beta-alanine
Step 1 of 1: Pantothenate synthetase, gene panC (DP1943), UniProt Q6ALV3, EC 6.3.2.1
  (R)-pantoate + beta-alanine + ATP = (R)-pantothenate + AMP + diphosphate + H(+) [RHEA:10912]
  Location: Cytoplasm
  Evidence for the pathway: by sequence model

Pathway: (R)-pantothenate biosynthesis (cofactor biosynthesis) in Desulfotalea psychrophila (strain LSv54 / DSM 12343).
